Reaction: acetyl-CoA (MNXM1104266) + an arylamine (MNXM78052) = CoA (MNXM727276) + an N-acetylarylamine (MNXM735448)
Not balanced or not checked.

The same reaction in each source database:
- Rhea: an arylamine + acetyl-CoA = an N-acetylarylamine + CoA

Names: arylamine N-acetyltransferase
EC numbers: 2.3.1.5 (arylamine N-acetyltransferase)
Source identifiers: Rhea 16613
MetaNetX MNXR165816
